Automatic matches of the figure's words to Homo sapiens gene names (unchecked): EGFR, PTEN, MTOR, BAD

Caption: Schematic depicting the central role of HER3 in mediating PI3K/Akt signalling downstream of the HER family. Although all three receptors can bind Grb2 and activate the Ras-Raf-MAPK pathway, only HER3 can activate the PI3K/Akt pathway directly. EGFR and HER2 do not directly bind PI3K, HER3 has six binding sites for PI3K. When phosphorylated by EGFR or HER2, these HER3 phosphotyrosines bind the p85 subunit of PI3K leading to activation of membrane phosphoinositides to phosphoinositol triphosphate (PIP3). PIP3 recruits PH domain containing proteins Akt and PDK1 leading to activation of Akt. PIP3 phosphorylation is negatively regulated by the phosphatase PTEN. Activated Akt effects a diverse range of cellular programs involved in the cell cycle, protein translation, survival, nutrient sensing and metabolism, and gene transcription. Although HER TKIs can suppress the EGFR- or HER2-mediated phosphorylation of HER3 and inactivate downstream Akt signalling, HER3 appears to be a resilient node in this circuitry. Two mechanisms that have been shown to allow HER3 phosphorylation to escape HER TKI therapy are Akt-driven negative feedback signalling that can amplify HER3 signalling, and amplification and overactivity of the tyrosine kinase receptor c-MET that can restore HER3 signalling through crosstalk. These two pathways that are known to mediate HER3 escape from TKI therapy are shown in blue dashed lines.
Paper: Targeting HER proteins in cancer therapy and the role of the non-target HER3. A C Hsieh, et al. Br J Cancer. 2007 Aug 20;97(4):453-457. PMC2360352, Figure 1
Pathway figure: Schematic depicting the central role of HER3 in mediating PI3K/Akt signalling downstream of the HER family
